hsa-miR-18a-5p
Homo sapiens, miRTarBase

Content: experimentally tested microRNA to target interactions; genes are those of the organism named

Repressed targets with strong evidence (36):
- ATM (ATM serine/threonine kinase): Luciferase reporter assay, qRT-PCR, Western blot (site UCAAGUAUUUUAAUUGCACCUUA, UCAAGUAUUUUAAUUGCACCCCA ); Luciferase reporter assay (site CTAGTTGTGTCCCAATTTCAAGTATTTTAATTGCACCTTAATGAAATTATCGAGCT, CTAGTTGTGTCCCAATTTCAAGTATTTTAATTTCGTATCAATGAAATTATCGAGCT); Luciferase reporter assay, qRT-PCR, Western blot (site UCAAGUAUUUUAAUUGCACCUUA); Luciferase reporter assay, qRT-PCR, Western blot; PMID 21980462, 23437304, 23857602, 23818585
- BCL2 (BCL2 apoptosis regulator): Luciferase reporter assay, qRT-PCR, Western blot; PMID 24280866
- BCL2L10 (BCL2 like 10): Luciferase reporter assay; PMID 24184144
- CCN2 (cellular communication network factor 2): Western blot, Microarray, Northern blot, Luciferase reporter assay; Luciferase reporter assay; Flow, Luciferase reporter assay, qRT-PCR, Western blot; Western blot, Microarray, Northern blot, Luciferase reporter assay, Other; Luciferase reporter assay, Western blotting, qRT-PCR; PMID 16331254, 19233176, 27421245, 20305691, 32656212
- CDK19 (cyclin dependent kinase 19): qRT-PCR, Western blot; PMID 22308110
- DICER1 (dicer 1, ribonuclease III): Immunohistochemistry, In situ hybridization, Luciferase reporter assay, Microarray, qRT-PCR, Western blot (site AGAAAUUUGCAGUCUGCACCUUAUGGAUCA); PMID 23097559
- DNMT1 (DNA methyltransferase 1): Luciferase reporter assay; PMID 23306545
- EPHA7 (EPH receptor A7): Luciferase reporter assay, Western blotting, qRT-PCR; PMID 33236144
- ESR1 (estrogen receptor 1): Western blot, qRT-PCR, Luciferase reporter assay; Luciferase reporter assay, Microarray; Luciferase reporter assay, qRT-PCR, Western blot (site CUGUUUGUUUAAGAAGCACCUUAG, UUAGUUUGUUUAAGAAGCACCUUAU); PMID 19706389, 19684618, 20080637
- FBP1 (fructose-bisphosphatase 1): Immunofluorescence, Immunohistochemistry (IHC), Luciferase reporter assay, Western blotting (site CCTGCTGTGCACCTTACATT); PMID 33557774
- FCGR2B (Fc gamma receptor IIb): qRT-PCR, Western blot (site CCCAAAUAACCGACUGCACCUUC); PMID 24169826
- FENDRR (FOXF1 adjacent non-coding developmental regulatory RNA): Luciferase reporter assay, Immunofluorescence; PMID 31724220
- FGF1 (fibroblast growth factor 1): Luciferase reporter assay, Western blotting, qRT-PCR (site UGUGUAUCAUAGUCUGCACCUUA); PMID 32210827
- HIF1A (hypoxia inducible factor 1 subunit alpha): Luciferase reporter assay (site UCAUUUUAAAAAAUGCACCUUU); Luciferase reporter assay, qRT-PCR, Western blot (site 5'AUCAUUUUAAAAAAUGCACCUUU3'); Sequencing, PAR-CLIP, Luciferase reporter assay, qRT-PCR, Western blot; Sequencing, PAR-CLIP, Luciferase reporter assay, qRT-PCR, Western blot (site AUCAUUUUAAAAAAUGCACCUUU); PMID 27080303, 26622381, 20144731, 32210827
- HSF2 (heat shock transcription factor 2): Immunofluorescence, In situ hybridization, Luciferase reporter assay, qRT-PCR, Western blot (site ACTGTGGAATAAAAGCACCTT, ACTGTGGAATAAAAGCAGGGG); PMID 20724452
- ING4 (inhibitor of growth family member 4): Luciferase reporter assay, Immunofluorescence; PMID 31724220
- IRF2 (interferon regulatory factor 2): Immunohistochemistry, In situ hybridization, Luciferase reporter assay, qRT-PCR, Western blot (site 5'UUGCAGUCUGCUUCUGCACCUUA3', 5'UUGCAGUCUGCUUCUCGUGGAAU3'); PMID 26173586
- MEF2D (myocyte enhancer factor 2D): Immunoprecipitaion, Luciferase reporter assay, qRT-PCR, Western blot (site CAGGAAGGAAGTAATGCACCTTC, CAGGAAGGAAGTAATTTAGATCG); PMID 26356851
- MT1JP (metallothionein 1J, pseudogene): Immunofluorescence, Immunohistochemistry (IHC), Luciferase reporter assay, Western blotting (site CGCCGTCCACGTGCGCCTTGCG); PMID 33557774
- NEDD9 (neural precursor cell expressed, developmentally down-regulated 9): qRT-PCR, Western blot; PMID 22308110
- NEO1 (neogenin 1): qRT-PCR, Western blot (site AAGGUGC, aagttgg); PMID 24657544
- NR1I2 (nuclear receptor subfamily 1 group I member 2): Luciferase reporter assay, Western blot (site gaagaacCAUUUACAUGCACCUUa); Luciferase reporter assay, qRT-PCR, Western blotting (site AAGAACCAUUUACAUGCACCUUA); PMID 28408657, 31998607
- NR3C1 (nuclear receptor subfamily 3 group C member 1): Luciferase reporter assay, Western blot, pMIR-REPORT; Luciferase reporter assay, Western blot (site UAGCCCUUUCUGUGUGCACCUUA, UAGCCCUUUCUGUGUGCAAAGUA); PMID 19131573, 27888798
- PHLPP1 (PH domain and leucine rich repeat protein phosphatase 1): Immunoblot, Luciferase reporter assay; PMID 22116552
- PIAS3 (protein inhibitor of activated STAT 3): Immunohistochemistry, In situ hybridization, Luciferase reporter assay, qRT-PCR (site GGCCUGGCUCAUUCUGCACCUUG3); PMID 23322197
- PTEN (phosphatase and tensin homolog): Immunohistochemistry, Luciferase reporter assay, qRT-PCR, Western blot; Luciferase reporter assay; PMID 23511639, 27291152
- RUNX1 (RUNX family transcription factor 1): Luciferase reporter assay, qRT-PCR, Western blot,  (site CACCUUA); PMID 25452107
- SDC4 (syndecan 4): Luciferase reporter assay, qRT-PCR; PMID 25089138
- SMAD2 (SMAD family member 2): Microarray, Luciferase reporter assay (site UUAAAGCACCUUG); Luciferase reporter assay (site GCACCUU, deletion of seed region (GCACCUU)); PMID 24664294, 27641158
- SMAD3 (SMAD family member 3): Western blot (site accaaaaguuacauguuugcaccuuu); PMID 23249750
- SMAD4 (SMAD family member 4): Immunoblot, Luciferase reporter assay, Microarray, qRT-PCR, Western blot (site CCAAACCCCUACCACCACCUUAC); PMID 20940405
- STK4 (serine/threonine kinase 4): Immunohistochemistry, In situ hybridization, Luciferase reporter assay, qRT-PCR, Western blot (site CCACAGCACCUUUGUGA, CCACACGTCCTTUGUGA); PMID 24752237
- TBPL1 (TATA-box binding protein like 1): Luciferase reporter assay, qRT-PCR, Western blot (site agaaucucuaacugagcaccuuu, agaaucucuaucugaggaccuau); PMID 26398009
- TGFBR2 (transforming growth factor beta receptor 2): Luciferase reporter assay, qRT-PCR, Western blot (site GTACGAG, TGCACCT); Luciferase reporter assay, Microarray, Other; PMID 28131417, 20144731
- TNFAIP3 (TNF alpha induced protein 3): Luciferase reporter assay, Microarray, qRT-PCR, Western blot; PMID 26783726
- TNFSF11 (TNF superfamily member 11): Microarray, Northern blot, Luciferase reporter assay; PMID 16331254

Tested and not found to be a functional target (1):
- NCOA3 (nuclear receptor coactivator 3): Western blot; PMID 19706389

Weak evidence from CLASH, PMID 23622248 (91):
- ABR (ABR activator of RhoGEF and GTPase)
- ACAP3 (ArfGAP with coiled-coil, ankyrin repeat and PH domains 3)
- ADAM15 (ADAM metallopeptidase domain 15)
- AFF4 (ALF transcription elongation factor 4)
- AHRR (aryl hydrocarbon receptor repressor)
- ARVCF (ARVCF delta catenin family member)
- ATP1A1 (ATPase Na+/K+ transporting subunit alpha 1)
- ATPSCKMT (ATP synthase c subunit lysine N-methyltransferase)
- B4GALT1 (beta-1,4-galactosyltransferase 1)
- BLTP2 (bridge-like lipid transfer protein family member 2)
- CANX (calnexin)
- CCT6A (chaperonin containing TCP1 subunit 6A)
- CDC20 (cell division cycle 20)
- CDCA5 (cell division cycle associated 5)
- CIZ1 (CDKN1A interacting zinc finger protein 1)
- COX7B (cytochrome c oxidase subunit 7B)
- CUL4A (cullin 4A)
- DCAF7 (DDB1 and CUL4 associated factor 7)
- DCTN2 (dynactin subunit 2)
- DDAH1 (dimethylarginine dimethylaminohydrolase 1)
- DDX5 (DEAD-box helicase 5)
- DIAPH1 (diaphanous related formin 1)
- EEF1A1 (eukaryotic translation elongation factor 1 alpha 1)
- EEF2 (eukaryotic translation elongation factor 2)
- EIF4EBP2 (eukaryotic translation initiation factor 4E binding protein 2)
- EOLA2 (endothelium and lymphocyte associated ASCH domain 2)
- ERRFI1 (ERBB receptor feedback inhibitor 1)
- ETFA (electron transfer flavoprotein subunit alpha)
- ETS2 (ETS proto-oncogene 2, transcription factor)
- GCH1 (GTP cyclohydrolase 1)
- GDAP2 (ganglioside induced differentiation associated protein 2)
- GLRX5 (glutaredoxin 5)
- HERC1 (HECT and RLD domain containing E3 ubiquitin protein ligase family member 1)
- IGHMBP2 (immunoglobulin mu DNA binding protein 2)
- IRGQ (immunity related GTPase Q)
- IRS4 (insulin receptor substrate 4)
- LARGE1 (LARGE xylosyl- and glucuronyltransferase 1)
- LRIG3 (leucine rich repeats and immunoglobulin like domains 3)
- LRRC41 (leucine rich repeat containing 41)
- MATR3 (matrin 3)
- MCM5 (minichromosome maintenance complex component 5)
- MDC1 (mediator of DNA damage checkpoint 1)
- MSL3 (MSL complex subunit 3)
- MXD3 (MAX dimerization protein 3)
- NBEA (neurobeachin)
- ORAI3 (ORAI calcium release-activated calcium modulator 3)
- PAPSS2 (3'-phosphoadenosine 5'-phosphosulfate synthase 2)
- PCNA (proliferating cell nuclear antigen)
- PDIK1L (PDLIM1 interacting kinase 1 like)
- PELP1 (proline, glutamate and leucine rich protein 1)
- PI4KB (phosphatidylinositol 4-kinase beta)
- PKMYT1 (protein kinase, membrane associated tyrosine/threonine 1)
- PNPO (pyridoxamine 5'-phosphate oxidase)
- PON2 (paraoxonase 2)
- POPDC1 (popeye domain cAMP effector 1)
- PPIA (peptidylprolyl isomerase A)
- RABAC1 (Rab acceptor 1)
- RACK1 (receptor for activated C kinase 1)
- RBPJ (recombination signal binding protein for immunoglobulin kappa J region)
- RICTOR (RPTOR independent companion of MTOR complex 2)
- RNF157 (ring finger protein 157)
- RNF4 (ring finger protein 4)
- RPL7A (ribosomal protein L7a)
- RPL9 (ribosomal protein L9)
- SASS6 (SAS-6 centriolar assembly protein)
- SEC24B (SEC24 homolog B, COPII component)
- SERBP1 (SERPINE1 mRNA binding protein 1)
- SMCHD1 (structural maintenance of chromosomes flexible hinge domain containing 1)
- SRSF6 (serine and arginine rich splicing factor 6)
- STX12 (syntaxin 12)
- TCEA2 (transcription elongation factor A2)
- TCP1 (t-complex 1)
- TLE3 (TLE family member 3, transcriptional corepressor)
- TNPO1 (transportin 1)
- TRAPPC1 (trafficking protein particle complex subunit 1)
- TUT1 (terminal uridylyl transferase 1, U6 snRNA-specific)
- TXNDC15 (thioredoxin domain containing 15)
- UBC (ubiquitin C)
- UBQLN4 (ubiquilin 4)
- VCF1 (VCP nuclear cofactor family member 1)
- VPS37A (VPS37A subunit of ESCRT-I)
- WAC (WW domain containing adaptor with coiled-coil)
- WWTR1 (WW domain containing transcription regulator 1)
- YBX3 (Y-box binding protein 3)
- ZC3H18 (zinc finger CCCH-type containing 18)
- ZFP36L2 (ZFP36 like 2 zinc finger CCCH-type)
- ZMYM3 (zinc finger MYM-type containing 3)
- ZMYND8 (zinc finger MYND-type containing 8)
- ZNF703 (zinc finger protein 703)
- ZNF770 (zinc finger protein 770)
- ZSWIM6 (zinc finger SWIM-type containing 6)

Weak evidence from HITS-CLIP, PMID 23313552 (4):
- SOX12 (SRY-box transcription factor 12)
- CEMIP2 (cell migration inducing hyaluronidase 2)
- MBD1 (methyl-CpG binding domain protein 1)
- EFCAB14 (EF-hand calcium binding domain 14)

Weak evidence from HITS-CLIP, PMID 23824327 (4):
AS3MT JMY VPS18 BDH1

Weak evidence from HITS-CLIP, PMID 27418678 (2):
- KLHL3 (kelch like family member 3)
- ADGRF2P (adhesion G protein-coupled receptor F2, pseudogene)

Weak evidence from In situ hybridization, Next Generation Sequencing (NGS), qRT-PCR, PMID 26233958 (2):
- EXPH5 (exophilin 5)
- MYLK (myosin light chain kinase)

Weak evidence from Microarray, Northern blot, PMID 16331254 (4):
- IGF2BP2 (insulin like growth factor 2 mRNA binding protein 2)
- CCNL1 (cyclin L1)
- CSRNP3 (cysteine and serine rich nuclear protein 3)
- THRA (thyroid hormone receptor alpha)

Weak evidence from PAR-CLIP, PMID 20371350 (7):
- ALG14 (ALG14 UDP-N-acetylglucosaminyltransferase subunit)
- ARF6 (ARF GTPase 6)
- ARPIN-AP3S2 (ARPIN-AP3S2 readthrough)
- ID4 (inhibitor of DNA binding 4)
- ZNF367 (zinc finger protein 367)
- ZNF507 (zinc finger protein 507)
- ZNF670 (zinc finger protein 670)

Weak evidence from PAR-CLIP, PMID 21572407 (18):
CCND1 CLN8 FAM3C FBXL3 ITGA2 MRPL35 RBM38 RLIM RNF138 RNF146 RORA RPS6KA5 SAR1A SYNM TWF1 UTP14C ZNF460 ZNF678

Weak evidence from PAR-CLIP, PMID 22012620 (2):
- CRIM1 (cysteine rich transmembrane BMP regulator 1)
- ZNF585B (zinc finger protein 585B)

Weak evidence from PAR-CLIP, PMID 22100165 (3):
PCDH9 PTCHD1 DCAF4

Weak evidence from PAR-CLIP, PMID 23446348 (12):
- AHI1 (Abelson helper integration site 1)
- SLC25A37 (solute carrier family 25 member 37)
- RAP1A (RAP1A, member of RAS oncogene family)
- IFNAR2 (interferon alpha and beta receptor subunit 2)
- ITM2C (integral membrane protein 2C)
- AGFG1 (ArfGAP with FG repeats 1)
- MAPK13 (mitogen-activated protein kinase 13)
- LIN54 (lin-54 DREAM MuvB core complex component)
- MCRIP2 (MAPK regulated corepressor interacting protein 2)
- PNISR (PNN interacting serine and arginine rich protein)
- ZNF132 (zinc finger protein 132)
- ZBTB47 (zinc finger and BTB domain containing 47)

Weak evidence from PAR-CLIP, PMID 23592263 (23):
- CAD (carbamoyl-phosphate synthetase 2, aspartate transcarbamylase, and dihydroorotase)
- CRB1 (crumbs cell polarity complex component 1)
- DCAF8 (DDB1 and CUL4 associated factor 8)
- F3 (coagulation factor III, tissue factor)
- GNAS (GNAS complex locus)
- GNL1 (G protein nucleolar 1)
- NACC1 (nucleus accumbens associated 1)
- PLA2G2F (phospholipase A2 group IIF)
- PSAT1 (phosphoserine aminotransferase 1)
- RAB5C (RAB5C, member RAS oncogene family)
- RAD51AP1 (RAD51 associated protein 1)
- RDH10 (retinol dehydrogenase 10)
- RNLS (renalase, FAD dependent amine oxidase)
- SEC61A1 (SEC61 translocon subunit alpha 1)
- SLC25A28 (solute carrier family 25 member 28)
- SP100 (SP100 nuclear body protein)
- TAOK1 (TAO kinase 1)
- TOMM20 (translocase of outer mitochondrial membrane 20)
- TSR1 (TSR1 ribosome maturation factor)
- TXNIP (thioredoxin interacting protein)
- VCP (valosin containing protein)
- VMA21 (vacuolar ATPase assembly factor VMA21)
- WDR82P1 (WD repeat domain 82 pseudogene 1)

Weak evidence from PAR-CLIP, PMID 24398324 (1):
DCTN5

Weak evidence from PAR-CLIP, PMID 26701625 (4):
GATAD2A, ISCU, SPEN, TIMM50

Weak evidence from PAR-CLIP, PMID 27292025 (1):
TRIM35

Weak evidence from Sequencing, PAR-CLIP, PMID 20371350 (6):
GIGYF1 AP3S2 SUPT7L PARD6B CA12 CREBL2

Weak evidence from Sequencing, PMID 20371350 (44):
HNRNPR PAFAH1B1 ZNF708 SERTAD3 RAB5A FAM120C RTL8A ACTL6A PSMB5 POGK UBTD2 CTDSPL MOB4 DCUN1D3 MAP7D1 UBL5 SLC36A1 MID1 CKAP5 NCOA6 HMGCS1 TNRC6B ACIN1 XYLT2 LMNB2
GABPA SYPL1 CA13 ZNF33A UBE2G1 HOXA9 TMUB2 RAB23 ZNF711 SON RASSF3 PCNP PDE4D EZR KHDC4 ZFAND5 DAAM2 FEM1C PPP1CB

Weak evidence from qRT-PCR, PMID 19131573 (1):
- TSC22D3 (TSC22 domain family member 3)

Weak evidence from qRT-PCR, PMID 24955218 (2):
- FAS (Fas cell surface death receptor)
- TP53 (tumor protein p53)
